A lipid-related gene of Saccharomyces cerevisiae S288c (LIPID MAPS Proteome Database).

Function: Binds to membranes enriched in phosphatidylinositol 3,5- bisphosphate (PtdIns(3,5)P2) and phosphatidylinositol 4,5- bisphosphate (PtdIns(4,5)P2). Required for endocytosis and localization of actin. Negatively regulated via phosphorylation. {ECO:0000269 PubMed:10449404, ECO:0000269 PubMed:11694597, ECO:0000269 PubMed:12529323}.
Similarity: Belongs to the epsin family. {ECO:0000305}.
Similarity: Contains 1 ENTH (epsin N-terminal homology) domain. {ECO:0000255 PROSITE-ProRule:PRU00243}.
Similarity: Contains 2 UIM (ubiquitin-interacting motif) repeats. {ECO:0000255 PROSITE-ProRule:PRU00213}.
Subcellular Location: Cytoplasm. Membrane; Peripheral membrane protein. Note=Localizes in a punctate pattern. Found in the actin cortical patches.
Subunit: Interacts with EDE1 and PAN1. {ECO:0000269 PubMed:11694597, ECO:0000269 PubMed:12529323}.
GO function: clathrin binding (TAS); lipid binding (IEA)
GO process: actin cortical patch assembly (IMP); actin filament organization (IMP); endocytosis (IMP)
GO component: actin cortical patch (TAS); membrane (IEA)
Domains: ENTH_VHS; Epsin-like_N; Ubiquitin interacting motif

Name of this entry: ENT1, Ent1p (Saccharomyces cerevisiae S288c).